MNXR170712: reaction in the MetaNetX namespace

Reaction: (9Z,12Z,15Z)-octadecatrienoyl-CoA + 1-(9Z-octadecenoyl)-sn-glycero-3-phosphocholine = CoA + 1-(9Z-octadecaenoyl)-2-(9Z,12Z,15Z-octadecatrienoyl)-sn-glycero-3-phosphocholine
Mass and charge balanced.

The same reaction in each source database:
- Rhea 56408: (9Z,12Z,15Z)-octadecatrienoyl-CoA + 1-(9Z-octadecenoyl)-sn-glycero-3-phosphocholine = 1-(9Z-octadecaenoyl)-2-(9Z,12Z,15Z-octadecatrienoyl)-sn-glycero-3-phosphocholine + CoA
